CNN1
Organism: Homo sapiens
Identifier: P51911
Protein name: Calponin-1

Regulation collected from pathway and interaction resources:
- FYN (Tyrosine-protein kinase Fyn) inhibits CNN1 [HPRD, HPRD-phos, PhosphoPoint, PhosphoSite, SIGNOR, iPTMnet; PMID 15206927]
- PRKCE (Protein kinase C epsilon type) acts on CNN1 [HPRD, PhosphoPoint; PMID 9312127]
- Signalling regulators without a cited paper, each acts on CNN1: ROCK2 [iPTMnet]
- SRF (Serum response factor) induces transcription of CNN1 [ARACNe-GTEx, NTNU.Curated, ReMap, SIGNOR, DoRothEA confidence C; PMID 18805960, 21673106]
- HMGXB4 (HMG domain-containing protein 4) represses transcription of CNN1 [Pavlidis2021; PMID 20511232]
- MYC (Myc proto-oncogene protein) regulates transcription of CNN1 [HTRIdb; PMID 18414489]
- MYOCD (Myocardin) induces transcription of CNN1 [Pavlidis2021; PMID 20511232]
- TCF21 (Transcription factor 21) induces transcription of CNN1 [NTNU.Curated; PMID 17551956]
- TCF3 (Transcription factor E2-alpha) induces transcription of CNN1 [NTNU.Curated; PMID 17551956]
- hsa-miR-106b targets the mRNA of CNN1 [miRTarBase; PMID 31986487]
- Phosphorylation at Tyr182 by FYN [HPRD, KEA, PhosphoSite, SIGNOR; PMID 15206927]
- Phosphorylation at Tyr261 by FYN [HPRD, KEA, PhosphoSite, SIGNOR; PMID 15206927]
- Binding partners, no direction known: CALM1 [HPRD, SPIKE; PMID 2161834, 2455687, 16189514]; TPM3 [HPRD, SPIKE; PMID 2161834, 2455687, 16189514]

Intercellular roles and location: intracellular